Synthesis of acylcarnitines (part 2 of 3)
Homo sapiens pathway, WikiPathways WP5423
Classified as: lipid metabolic pathway; eicosanoid metabolic pathway; inborn error of metabolism pathway; inherited metabolic disorder; fatty acid metabolic pathway; ketone bodies metabolic pathway; fatty acid degradation pathway; classic metabolic pathway; amino acid degradation pathway

249. CoA 20:4(5Z,8Z,11Z,14Z);3oxo is converted to CoA 18:4(3Z,6Z,9Z,12Z) + CoA 2:0
250. CoA 18:4(3Z,6Z,9Z,12Z) <=> CAR 18:4(3Z,6Z,9Z,12Z) (UniProtKB: P23786; Carnitine palmitoyltransferase 2 EC 2.3.1.21; UniprotKB: Q92523; Carnitine palmitoyltransferase 1B EC 2.3.1.21; UniProtKB: P50416; Carnitine palmitoyltransferase 1A EC 2.3.1.21; PMID 9063439, 28916721)
251. CoA 18:4(3Z,6Z,9Z,12Z) is converted to CoA 18:4(2E,6Z,9Z,12Z)
252. CoA 18:4(2E,6Z,9Z,12Z) is converted to CoA 18:3(6Z,9Z,12Z);3OH[S]
253. CoA 18:3(6Z,9Z,12Z);3OH[S] is converted to CoA 18:3(6Z,9Z,12Z);3oxo
254. CoA 18:3(6Z,9Z,12Z);3OH[S] <=> CAR 18:3(6Z,9Z,12Z);3OH[S] (UniProtKB: P23786; Carnitine palmitoyltransferase 2 EC 2.3.1.21; UniprotKB: Q92523; Carnitine palmitoyltransferase 1B EC 2.3.1.21; UniProtKB: P50416; Carnitine palmitoyltransferase 1A EC 2.3.1.21; PMID 9063439, 28916721)
255. CoA 18:3(6Z,9Z,12Z);3oxo is converted to CoA 16:3(4Z,7Z,10Z) + CoA 2:0
256. CoA 16:3(4Z,7Z,10Z) <=> CAR 16:3(4Z,7Z,10Z) (UniProtKB: P23786; Carnitine palmitoyltransferase 2 EC 2.3.1.21; UniprotKB: Q92523; Carnitine palmitoyltransferase 1B EC 2.3.1.21; UniProtKB: P50416; Carnitine palmitoyltransferase 1A EC 2.3.1.21; PMID 9063439, 28916721)
257. CoA 16:3(4Z,7Z,10Z) is converted to CoA 16:4(2E,4Z,7Z,10Z)
258. CoA 16:4(2E,4Z,7Z,10Z) is converted to CoA 16:3(3E,7Z,10Z)
259. CoA 16:3(3E,7Z,10Z) is converted to CoA 16:3(2E,7Z,10Z)
260. CoA 16:3(3E,7Z,10Z) <=> CAR 16:3(3E,7Z,10Z) (UniProtKB: P23786; Carnitine palmitoyltransferase 2 EC 2.3.1.21; UniprotKB: Q92523; Carnitine palmitoyltransferase 1B EC 2.3.1.21; UniProtKB: P50416; Carnitine palmitoyltransferase 1A EC 2.3.1.21; PMID 9063439, 28916721)
261. CoA 16:3(2E,7Z,10Z) is converted to CoA 16:2(7Z,10Z);3OH[S]
262. CoA 16:2(7Z,10Z);3OH[S] is converted to CoA 16:2(7Z,10Z);3oxo
263. CoA 16:2(7Z,10Z);3OH[S] <=> CAR 16:2(7Z,10Z);3OH[S] (UniProtKB: P23786; Carnitine palmitoyltransferase 2 EC 2.3.1.21; UniprotKB: Q92523; Carnitine palmitoyltransferase 1B EC 2.3.1.21; UniProtKB: P50416; Carnitine palmitoyltransferase 1A EC 2.3.1.21; PMID 9063439, 28916721)
264. CoA 16:2(7Z,10Z);3oxo is converted to CoA 14:2(5Z,8Z) + CoA 2:0
265. CoA 14:2(5Z,8Z) <=> CAR 14:2(5Z,8Z) (UniProtKB: P23786; Carnitine palmitoyltransferase 2 EC 2.3.1.21; UniprotKB: Q92523; Carnitine palmitoyltransferase 1B EC 2.3.1.21; UniProtKB: P50416; Carnitine palmitoyltransferase 1A EC 2.3.1.21; UniProtKB: Q9UKG9; Carnitine O-octanoyltransferase EC 2.3.1.137; PMID 10486279, 9063439, 28916721)
266. CoA 14:2(5Z,8Z) is converted to CoA 14:3(2E,5Z,8Z)
267. CoA 14:3(2E,5Z,8Z) is converted to CoA 14:2(5Z,8Z);3OH[S]
268. CoA 14:2(5Z,8Z);3OH[S] is converted to CoA 14:2(5Z,8Z);3oxo
269. CoA 14:2(5Z,8Z);3OH[S] <=> CAR 14:2(5Z,8Z);3OH[S] (UniProtKB: P23786; Carnitine palmitoyltransferase 2 EC 2.3.1.21; UniprotKB: Q92523; Carnitine palmitoyltransferase 1B EC 2.3.1.21; UniProtKB: P50416; Carnitine palmitoyltransferase 1A EC 2.3.1.21; UniProtKB: Q9UKG9; Carnitine O-octanoyltransferase EC 2.3.1.137; PMID 10486279, 9063439, 28916721)
270. CoA 14:2(5Z,8Z);3oxo is converted to CoA 12:2(3Z,6Z) + CoA 2:0
271. CoA 12:2(3Z,6Z) <=> CAR 12:2(3Z,6Z) (UniProtKB: P23786; Carnitine palmitoyltransferase 2 EC 2.3.1.21; UniprotKB: Q92523; Carnitine palmitoyltransferase 1B EC 2.3.1.21; UniProtKB: P50416; Carnitine palmitoyltransferase 1A EC 2.3.1.21; UniProtKB: Q9UKG9; Carnitine O-octanoyltransferase EC 2.3.1.137; PMID 10486279, 9063439, 28916721)
272. CoA 12:2(3Z,6Z) is converted to CoA 12:2(2E,6Z)
273. CoA 12:2(2E,6Z) is converted to CoA 12:1(6Z);3OH[S]
274. CoA 12:1(6Z);3OH[S] is converted to CoA 12:1(6Z);3oxo
275. CoA 12:1(6Z);3OH[S] <=> CAR 12:1(6Z);3OH[S] (UniProtKB: P23786; Carnitine palmitoyltransferase 2 EC 2.3.1.21; UniprotKB: Q92523; Carnitine palmitoyltransferase 1B EC 2.3.1.21; UniProtKB: P50416; Carnitine palmitoyltransferase 1A EC 2.3.1.21; UniProtKB: Q9UKG9; Carnitine O-octanoyltransferase EC 2.3.1.137; PMID 10486279, 9063439, 28916721)
276. CoA 12:1(6Z);3oxo is converted to CoA 10:1(4Z) + CoA 2:0
277. CoA 10:1(4Z) <=> CAR 10:1(4Z) (UniProtKB: P23786; Carnitine palmitoyltransferase 2 EC 2.3.1.21; UniprotKB: Q92523; Carnitine palmitoyltransferase 1B EC 2.3.1.21; UniProtKB: P50416; Carnitine palmitoyltransferase 1A EC 2.3.1.21; UniProtKB: Q9UKG9; Carnitine O-octanoyltransferase EC 2.3.1.137; UniProtKB: P43155; Carnitine acetyltransferase EC 2.3.1.7; PMID 10486279, 9063439, 28916721)
278. CoA 10:1(4Z) is converted to CoA 10:2(2E,4Z)
279. CoA 10:2(2E,4Z) is converted to CoA 10:1(3E)
280. CoA 10:1(3E) is converted to CoA 10:1(2E)
281. CoA 10:1(3E) <=> CAR 10:1(3E) (UniProtKB: P23786; Carnitine palmitoyltransferase 2 EC 2.3.1.21; UniprotKB: Q92523; Carnitine palmitoyltransferase 1B EC 2.3.1.21; UniProtKB: P50416; Carnitine palmitoyltransferase 1A EC 2.3.1.21; UniProtKB: Q9UKG9; Carnitine O-octanoyltransferase EC 2.3.1.137; UniProtKB: P43155; Carnitine acetyltransferase EC 2.3.1.7; PMID 10486279, 9063439, 28916721)
282. Linoleic acid FA 18:2(9Z,12Z) is converted to CoA 18:2 (9Z,12Z)
283. CoA 18:2 (9Z,12Z) <=> CAR 18:2(9Z,12Z) (UniProtKB: P23786; Carnitine palmitoyltransferase 2 EC 2.3.1.21; UniprotKB: Q92523; Carnitine palmitoyltransferase 1B EC 2.3.1.21; UniProtKB: P50416; Carnitine palmitoyltransferase 1A EC 2.3.1.21; PMID 9063439, 28916721)
284. CoA 18:2 (9Z,12Z) is converted to CoA 18:3 (2E,9Z,12Z)
285. CoA 18:3 (2E,9Z,12Z) is converted to CoA 18:2(9Z,12Z);3OH[S]
286. CoA 18:2(9Z,12Z);3OH[S] is converted to CoA 18:2(9Z,12Z);3oxo
287. CoA 18:2(9Z,12Z);3OH[S] <=> CAR 18:2(9Z,12Z);3OH[S] (UniProtKB: P23786; Carnitine palmitoyltransferase 2 EC 2.3.1.21; UniprotKB: Q92523; Carnitine palmitoyltransferase 1B EC 2.3.1.21; UniProtKB: P50416; Carnitine palmitoyltransferase 1A EC 2.3.1.21; PMID 9063439, 28916721)
288. CoA 18:2(9Z,12Z);3oxo is converted to CoA 16:2(7Z,10Z) + CoA 2:0
289. CoA 16:2(7Z,10Z) <=> CAR 16:2(7Z,10Z) (UniProtKB: P23786; Carnitine palmitoyltransferase 2 EC 2.3.1.21; UniprotKB: Q92523; Carnitine palmitoyltransferase 1B EC 2.3.1.21; UniProtKB: P50416; Carnitine palmitoyltransferase 1A EC 2.3.1.21; PMID 9063439, 28916721)
290. CoA 16:2(7Z,10Z) is converted to CoA 16:3(2E,7Z,10Z)
291. CAR 16:4(3E,7Z,10Z,13Z) <=> CoA 16:4(3E,7Z,10Z,13Z) (UniProtKB: P23786; Carnitine palmitoyltransferase 2 EC 2.3.1.21; UniprotKB: Q92523; Carnitine palmitoyltransferase 1B EC 2.3.1.21; UniProtKB: P50416; Carnitine palmitoyltransferase 1A EC 2.3.1.21; PMID 9063439, 28916721)
292. FA 10:0 is converted to CoA 10:0
293. FA 10:0 is converted to FA 10:0;10OH
294. FA 10:0;10OH is converted to FA 10:0;10oxo
295. FA 10:0;10oxo is converted to FA 9:0;9COOH
296. FA 9:0;9COOH is converted to CoA 9:0;9COOH
297. CAR 20:5(2E,5Z,8Z,11Z,14Z) <=> CoA 20:5(2E,5Z,8Z,11Z,14Z) (UniProtKB: P23786; Carnitine palmitoyltransferase 2 EC 2.3.1.21; UniprotKB: Q92523; Carnitine palmitoyltransferase 1B EC 2.3.1.21; UniProtKB: P50416; Carnitine palmitoyltransferase 1A EC 2.3.1.21; PMID 9063439, 28916721)
298. CAR 18:3 (2E,9Z,12Z) <=> CoA 18:3 (2E,9Z,12Z) (UniProtKB: P23786; Carnitine palmitoyltransferase 2 EC 2.3.1.21; UniprotKB: Q92523; Carnitine palmitoyltransferase 1B EC 2.3.1.21; UniProtKB: P50416; Carnitine palmitoyltransferase 1A EC 2.3.1.21; PMID 9063439, 28916721)
299. CAR 14:4(2E,5Z,8Z,11Z) <=> CoA 14:4(2E,5Z,8Z,11Z) (UniProtKB: P23786; Carnitine palmitoyltransferase 2 EC 2.3.1.21; UniprotKB: Q92523; Carnitine palmitoyltransferase 1B EC 2.3.1.21; UniProtKB: P50416; Carnitine palmitoyltransferase 1A EC 2.3.1.21; UniProtKB: Q9UKG9; Carnitine O-octanoyltransferase EC 2.3.1.137; PMID 10486279, 9063439, 28916721)
300. CAR 9:1(2E);9COOH <=> CoA 9:1(2E);9COOH (UniProtKB: P23786; Carnitine palmitoyltransferase 2 EC 2.3.1.21; UniprotKB: Q92523; Carnitine palmitoyltransferase 1B EC 2.3.1.21; UniProtKB: P50416; Carnitine palmitoyltransferase 1A EC 2.3.1.21; UniProtKB: Q9UKG9; Carnitine O-octanoyltransferase EC 2.3.1.137; UniProtKB: P43155; Carnitine acetyltransferase EC 2.3.1.7; PMID 10486279, 9063439, 28916721)
301. CAR 10:1(2E) <=> CoA 10:1(2E) (UniProtKB: P23786; Carnitine palmitoyltransferase 2 EC 2.3.1.21; UniprotKB: Q92523; Carnitine palmitoyltransferase 1B EC 2.3.1.21; UniProtKB: P50416; Carnitine palmitoyltransferase 1A EC 2.3.1.21; UniProtKB: Q9UKG9; Carnitine O-octanoyltransferase EC 2.3.1.137; UniProtKB: P43155; Carnitine acetyltransferase EC 2.3.1.7; PMID 10486279, 9063439, 28916721)
302. PGE2 is converted to CoA 20:2(5Z,13E);[8-12cy5;11OH;9oxo];15OH[S]
303. CoA 20:2(5Z,13E);[8-12cy5;11OH;9oxo];15OH[S] <=> CAR 20:2(5Z,13E);[8-12cy5;11OH;9oxo];15OH[S] (UniProtKB: P23786; Carnitine palmitoyltransferase 2 EC 2.3.1.21; UniprotKB: Q92523; Carnitine palmitoyltransferase 1B EC 2.3.1.21; UniProtKB: P50416; Carnitine palmitoyltransferase 1A EC 2.3.1.21; PMID 9063439, 28916721)
304. CoA 20:2(5Z,13E);[8-12cy5;11OH;9oxo];15OH[S] is converted to CoA 20:3(2E,5Z,13E);[8-12cy5;11OH;9oxo];15OH[S]
305. CoA 20:3(2E,5Z,13E);[8-12cy5;11OH;9oxo];15OH[S] is converted to CoA 20:2(5Z,13E);[8-12cy5;11OH;9oxo];3OH[S],15OH[S]
306. CoA 20:2(5Z,13E);[8-12cy5;11OH;9oxo];3OH[S],15OH[S] is converted to CoA 20:2(5Z,13E);[8-12cy5;11OH;9oxo];3oxo;15OH[S]
307. CoA 20:2(5Z,13E);[8-12cy5;11OH;9oxo];3OH[S],15OH[S] <=> CAR 20:2(5Z,13E);[8-12cy5;11OH;9oxo];3OH[S],15OH[S] (UniProtKB: P23786; Carnitine palmitoyltransferase 2 EC 2.3.1.21; UniprotKB: Q92523; Carnitine palmitoyltransferase 1B EC 2.3.1.21; UniProtKB: P50416; Carnitine palmitoyltransferase 1A EC 2.3.1.21; PMID 9063439, 28916721)
308. CoA 20:2(5Z,13E);[8-12cy5;11OH;9oxo];3oxo;15OH[S] is converted to CoA 18:2(3Z,11E);[6-10cy;9OH;7oxo];13OH[S] + CoA 2:0
309. CoA 18:2(3Z,11E);[6-10cy;9OH;7oxo];13OH[S] <=> CAR 18:2(3Z,11E);[6-10cy;9OH;7oxo];13OH[S] (UniProtKB: P23786; Carnitine palmitoyltransferase 2 EC 2.3.1.21; UniprotKB: Q92523; Carnitine palmitoyltransferase 1B EC 2.3.1.21; UniProtKB: P50416; Carnitine palmitoyltransferase 1A EC 2.3.1.21; PMID 9063439, 28916721)
310. CoA 18:2(3Z,11E);[6-10cy;9OH;7oxo];13OH[S] is converted to CoA 18:2(2E,11E);[6-10cy,9OH;7oxo];13OH[S]
311. CoA 18:2(2E,11E);[6-10cy,9OH;7oxo];13OH[S] is converted to CoA 18:1(11E);[6-10cy,9OH;7oxo];3OH[S],13OH[S]
312. CoA 18:1(11E);[6-10cy,9OH;7oxo];3OH[S],13OH[S] is converted to CoA 18:1(11E);[6-10cy,9OH;7oxo];3oxo;13OH[S] (UniProtKB: P23786; Carnitine palmitoyltransferase 2 EC 2.3.1.21; UniprotKB: Q92523; Carnitine palmitoyltransferase 1B EC 2.3.1.21; UniProtKB: P50416; Carnitine palmitoyltransferase 1A EC 2.3.1.21; PMID 9063439, 28916721)
313. CoA 18:1(11E);[6-10cy,9OH;7oxo];3OH[S],13OH[S] <=> CAR 18:1(11E);[6-10cy,9OH;7oxo];3OH[S],13OH[S] (UniProtKB: P23786; Carnitine palmitoyltransferase 2 EC 2.3.1.21; UniprotKB: Q92523; Carnitine palmitoyltransferase 1B EC 2.3.1.21; UniProtKB: P50416; Carnitine palmitoyltransferase 1A EC 2.3.1.21; PMID 9063439, 28916721)
314. CoA 18:1(11E);[6-10cy,9OH;7oxo];3oxo;13OH[S] is converted to CoA 16:1(9E);[4-8cy;7OH;5oxo];11OH[S] + CoA 2:0 (UniProtKB: P23786; Carnitine palmitoyltransferase 2 EC 2.3.1.21; UniprotKB: Q92523; Carnitine palmitoyltransferase 1B EC 2.3.1.21; UniProtKB: P50416; Carnitine palmitoyltransferase 1A EC 2.3.1.21; PMID 9063439, 28916721)
315. CoA 16:1(9E);[4-8cy;7OH;5oxo];11OH[S] <=> CAR 16:1(9E);[4-8cy;7OH;5oxo];11OH[S] (UniProtKB: P23786; Carnitine palmitoyltransferase 2 EC 2.3.1.21; UniprotKB: Q92523; Carnitine palmitoyltransferase 1B EC 2.3.1.21; UniProtKB: P50416; Carnitine palmitoyltransferase 1A EC 2.3.1.21; PMID 9063439, 28916721)
316. CoA 16:1(9E);[4-8cy;7OH;5oxo];11OH[S] is converted to FA 16:1(9E);[4-8cy;7OH;5oxo];11OH[S]
317. FA 8:0 is converted to CoA 8:0
318. FA 8:0 is converted to FA 8:0;8OH
319. FA 8:0;8OH is converted to FA 8:0;8oxo
320. FA 8:0;8oxo is converted to FA 7:0;7COOH
321. FA 7:0;7COOH is converted to CoA 7:0;7COOH
322. CAR 18:4(2E,6Z,9Z,12Z) <=> CoA 18:4(2E,6Z,9Z,12Z) (UniProtKB: P23786; Carnitine palmitoyltransferase 2 EC 2.3.1.21; UniprotKB: Q92523; Carnitine palmitoyltransferase 1B EC 2.3.1.21; UniProtKB: P50416; Carnitine palmitoyltransferase 1A EC 2.3.1.21; PMID 9063439, 28916721)
323. CAR 16:3(2E,7Z,10Z) <=> CoA 16:3(2E,7Z,10Z) (UniProtKB: P23786; Carnitine palmitoyltransferase 2 EC 2.3.1.21; UniprotKB: Q92523; Carnitine palmitoyltransferase 1B EC 2.3.1.21; UniProtKB: P50416; Carnitine palmitoyltransferase 1A EC 2.3.1.21; PMID 9063439, 28916721)
324. CAR 20:3(2E,5Z,13E);[8-12cy5;11OH;9oxo];15OH[S] <=> CoA 20:3(2E,5Z,13E);[8-12cy5;11OH;9oxo];15OH[S] (UniProtKB: P23786; Carnitine palmitoyltransferase 2 EC 2.3.1.21; UniprotKB: Q92523; Carnitine palmitoyltransferase 1B EC 2.3.1.21; UniProtKB: P50416; Carnitine palmitoyltransferase 1A EC 2.3.1.21; PMID 9063439, 28916721)
325. CAR 12:3(2E,6Z,9Z) <=> CoA 12:3(2E,6Z,9Z) (UniProtKB: P23786; Carnitine palmitoyltransferase 2 EC 2.3.1.21; UniprotKB: Q92523; Carnitine palmitoyltransferase 1B EC 2.3.1.21; UniProtKB: P50416; Carnitine palmitoyltransferase 1A EC 2.3.1.21; UniProtKB: Q9UKG9; Carnitine O-octanoyltransferase EC 2.3.1.137; PMID 10486279, 9063439, 28916721)
326. CAR 7:1(2E);7COOH <=> CoA 7:1(2E);7COOH (UniprotKB: Q92523; Carnitine palmitoyltransferase 1B EC 2.3.1.21; UniProtKB: P50416; Carnitine palmitoyltransferase 1A EC 2.3.1.21; UniProtKB: Q9UKG9; Carnitine O-octanoyltransferase EC 2.3.1.137; UniProtKB: P43155; Carnitine acetyltransferase EC 2.3.1.7; PMID 10486279, 9063439)
327. CAR 8:1(2E) <=> CoA 8:1(2E) (UniProtKB: P23786; Carnitine palmitoyltransferase 2 EC 2.3.1.21; UniprotKB: Q92523; Carnitine palmitoyltransferase 1B EC 2.3.1.21; UniProtKB: P50416; Carnitine palmitoyltransferase 1A EC 2.3.1.21; UniProtKB: Q9UKG9; Carnitine O-octanoyltransferase EC 2.3.1.137; UniProtKB: P43155; Carnitine acetyltransferase EC 2.3.1.7; PMID 10486279, 9063439, 28916721)
328. FA 6:0 is converted to CoA 6:0
329. FA 6:0 is converted to FA 6:0;6OH
330. FA 6:0;6OH is converted to FA 6:0;6oxo
331. FA 6:0;6oxo is converted to FA 5:0;5COOH
332. FA 5:0;5COOH is converted to CoA 5:0;5COOH
333. CAR 14:3(2E,5Z,8Z) <=> CoA 14:3(2E,5Z,8Z) (UniProtKB: P23786; Carnitine palmitoyltransferase 2 EC 2.3.1.21; UniprotKB: Q92523; Carnitine palmitoyltransferase 1B EC 2.3.1.21; UniProtKB: P50416; Carnitine palmitoyltransferase 1A EC 2.3.1.21; UniProtKB: Q9UKG9; Carnitine O-octanoyltransferase EC 2.3.1.137; PMID 10486279, 9063439, 28916721)
334. CAR 16:4(2E,4Z,7Z,10Z) <=> CoA 16:4(2E,4Z,7Z,10Z) (UniProtKB: P23786; Carnitine palmitoyltransferase 2 EC 2.3.1.21; UniprotKB: Q92523; Carnitine palmitoyltransferase 1B EC 2.3.1.21; UniProtKB: P50416; Carnitine palmitoyltransferase 1A EC 2.3.1.21; PMID 9063439, 28916721)
335. CAR 18:2(2E,11E);[6-10cy,9OH;7oxo];13OH[S] <=> CoA 18:2(2E,11E);[6-10cy,9OH;7oxo];13OH[S] (UniProtKB: P23786; Carnitine palmitoyltransferase 2 EC 2.3.1.21; UniprotKB: Q92523; Carnitine palmitoyltransferase 1B EC 2.3.1.21; UniProtKB: P50416; Carnitine palmitoyltransferase 1A EC 2.3.1.21; PMID 9063439, 28916721)
336. CAR 10:3(2E,4Z,7Z) <=> CoA 10:3(2E,4Z,7Z) (UniProtKB: P23786; Carnitine palmitoyltransferase 2 EC 2.3.1.21; UniprotKB: Q92523; Carnitine palmitoyltransferase 1B EC 2.3.1.21; UniProtKB: P50416; Carnitine palmitoyltransferase 1A EC 2.3.1.21; UniProtKB: Q9UKG9; Carnitine O-octanoyltransferase EC 2.3.1.137; UniProtKB: P43155; Carnitine acetyltransferase EC 2.3.1.7; PMID 10486279, 9063439, 28916721)
337. CAR 5:1(2E);5COOH <=> CoA 5:1(2E);5COOH (UniProtKB: Q9UKG9; Carnitine O-octanoyltransferase EC 2.3.1.137; UniProtKB: P43155; Carnitine acetyltransferase EC 2.3.1.7; PMID 10486279)
338. CAR 6:1(2E) <=> CoA 6:1(2E) (UniprotKB: Q92523; Carnitine palmitoyltransferase 1B EC 2.3.1.21; UniProtKB: P50416; Carnitine palmitoyltransferase 1A EC 2.3.1.21; UniProtKB: Q9UKG9; Carnitine O-octanoyltransferase EC 2.3.1.137; UniProtKB: P43155; Carnitine acetyltransferase EC 2.3.1.7; PMID 10486279, 9063439)
339. CAR 10:2(3E,7Z) <=> CoA 10:2(3E,7Z) (UniProtKB: P23786; Carnitine palmitoyltransferase 2 EC 2.3.1.21; UniprotKB: Q92523; Carnitine palmitoyltransferase 1B EC 2.3.1.21; UniProtKB: P50416; Carnitine palmitoyltransferase 1A EC 2.3.1.21; UniProtKB: Q9UKG9; Carnitine O-octanoyltransferase EC 2.3.1.137; UniProtKB: P43155; Carnitine acetyltransferase EC 2.3.1.7; PMID 10486279, 9063439, 28916721)
340. FA 4:0 is converted to CoA 4:0
341. CAR 12:2(2E,6Z) <=> CoA 12:2(2E,6Z) (UniProtKB: P23786; Carnitine palmitoyltransferase 2 EC 2.3.1.21; UniprotKB: Q92523; Carnitine palmitoyltransferase 1B EC 2.3.1.21; UniProtKB: P50416; Carnitine palmitoyltransferase 1A EC 2.3.1.21; UniProtKB: Q9UKG9; Carnitine O-octanoyltransferase EC 2.3.1.137; PMID 10486279, 9063439, 28916721)
342. gamma-Linolenic acid FA 18:3(6Z,9Z,12Z) is converted to CoA 18:3(6Z,9Z,12Z)
343. CoA 18:3(6Z,9Z,12Z) is converted to CoA 18:4(2E,6Z,9Z,12Z)
344. CoA 18:3(6Z,9Z,12Z) <=> CAR 18:3(6Z,9Z,12Z) (UniProtKB: P23786; Carnitine palmitoyltransferase 2 EC 2.3.1.21; UniprotKB: Q92523; Carnitine palmitoyltransferase 1B EC 2.3.1.21; UniProtKB: P50416; Carnitine palmitoyltransferase 1A EC 2.3.1.21; PMID 9063439, 28916721)
345. CAR 4:1(2E) <=> CoA 4:1(2E) (Rhea 45052; UniProtKB: Q9UKG9; Carnitine O-octanoyltransferase EC 2.3.1.137; UniProtKB: P43155; Carnitine acetyltransferase EC 2.3.1.7; PMID 10486279)
346. CAR 8:2(2E,5Z) <=> CoA 8:2(2E,5Z) (UniProtKB: P23786; Carnitine palmitoyltransferase 2 EC 2.3.1.21; UniprotKB: Q92523; Carnitine palmitoyltransferase 1B EC 2.3.1.21; UniProtKB: P50416; Carnitine palmitoyltransferase 1A EC 2.3.1.21; UniProtKB: Q9UKG9; Carnitine O-octanoyltransferase EC 2.3.1.137; UniProtKB: P43155; Carnitine acetyltransferase EC 2.3.1.7; PMID 10486279, 9063439, 28916721)
347. CAR 2:0 <=> CoA 2:0 (Rhea 21136; UniProtKB: P43155; Carnitine acetyltransferase EC 2.3.1.7)
348. CAR 10:2(2E,4Z) <=> CoA 10:2(2E,4Z) (UniProtKB: P23786; Carnitine palmitoyltransferase 2 EC 2.3.1.21; UniprotKB: Q92523; Carnitine palmitoyltransferase 1B EC 2.3.1.21; UniProtKB: P50416; Carnitine palmitoyltransferase 1A EC 2.3.1.21; UniProtKB: Q9UKG9; Carnitine O-octanoyltransferase EC 2.3.1.137; UniProtKB: P43155; Carnitine acetyltransferase EC 2.3.1.7; PMID 10486279, 9063439, 28916721)
349. CAR 6:1(3Z) <=> CoA 6:1(3Z) (UniprotKB: Q92523; Carnitine palmitoyltransferase 1B EC 2.3.1.21; UniProtKB: P50416; Carnitine palmitoyltransferase 1A EC 2.3.1.21; UniProtKB: Q9UKG9; Carnitine O-octanoyltransferase EC 2.3.1.137; UniProtKB: P43155; Carnitine acetyltransferase EC 2.3.1.7; PMID 10486279, 9063439)
350. FA 15:0 is converted to CoA 15:0
351. CoA 15:0 <=> CAR 15:0 (UniProtKB: P23786; Carnitine palmitoyltransferase 2 EC 2.3.1.21; UniprotKB: Q92523; Carnitine palmitoyltransferase 1B EC 2.3.1.21; UniProtKB: P50416; Carnitine palmitoyltransferase 1A EC 2.3.1.21; PMID 9063439, 28916721)
352. CoA 15:0 is converted to CoA 15:1(2E)
353. CoA 15:1(2E) is converted to CoA 15:0;3OH[S]
354. CoA 15:0;3OH[S] is converted to CoA 15:0;3oxo
355. CoA 15:0;3OH[S] <=> CAR 15:0;3OH[S] (UniProtKB: P23786; Carnitine palmitoyltransferase 2 EC 2.3.1.21; UniprotKB: Q92523; Carnitine palmitoyltransferase 1B EC 2.3.1.21; UniProtKB: P50416; Carnitine palmitoyltransferase 1A EC 2.3.1.21; PMID 9063439, 28916721)
356. CoA 15:0;3oxo is converted to CoA 13:0 + CoA 2:0
357. CoA 13:0 <=> CAR 13:0 (UniProtKB: P23786; Carnitine palmitoyltransferase 2 EC 2.3.1.21; UniprotKB: Q92523; Carnitine palmitoyltransferase 1B EC 2.3.1.21; UniProtKB: P50416; Carnitine palmitoyltransferase 1A EC 2.3.1.21; UniProtKB: Q9UKG9; Carnitine O-octanoyltransferase EC 2.3.1.137; PMID 10486279, 9063439, 28916721)
358. CoA 13:0 is converted to CoA 13:1(2E)
359. CoA 13:1(2E) is converted to CoA 13:0;3OH[S]
360. CoA 13:0;3OH[S] is converted to CoA 13:0;3oxo
361. CoA 13:0;3OH[S] <=> CAR 13:0;3OH[S] (UniProtKB: P23786; Carnitine palmitoyltransferase 2 EC 2.3.1.21; UniprotKB: Q92523; Carnitine palmitoyltransferase 1B EC 2.3.1.21; UniProtKB: P50416; Carnitine palmitoyltransferase 1A EC 2.3.1.21; UniProtKB: Q9UKG9; Carnitine O-octanoyltransferase EC 2.3.1.137; PMID 10486279, 9063439, 28916721)
362. CoA 13:0;3oxo is converted to CoA 11:0 + CoA 2:0
363. CoA 11:0 <=> CAR 11:0 (UniProtKB: P23786; Carnitine palmitoyltransferase 2 EC 2.3.1.21; UniprotKB: Q92523; Carnitine palmitoyltransferase 1B EC 2.3.1.21; UniProtKB: P50416; Carnitine palmitoyltransferase 1A EC 2.3.1.21; UniProtKB: Q9UKG9; Carnitine O-octanoyltransferase EC 2.3.1.137; PMID 10486279, 9063439, 28916721)
364. CoA 11:0 is converted to CoA 11:1(2E)
365. CoA 11:1(2E) is converted to CoA 11:0;3OH[S]
366. CoA 11:0;3OH[S] is converted to CoA 11:0;3oxo
367. CoA 11:0;3OH[S] <=> CAR 11:0;3OH[S] (UniProtKB: P23786; Carnitine palmitoyltransferase 2 EC 2.3.1.21; UniprotKB: Q92523; Carnitine palmitoyltransferase 1B EC 2.3.1.21; UniProtKB: P50416; Carnitine palmitoyltransferase 1A EC 2.3.1.21; UniProtKB: Q9UKG9; Carnitine O-octanoyltransferase EC 2.3.1.137; PMID 10486279, 9063439, 28916721)
368. CoA 11:0;3oxo is converted to CoA 9:0 + CoA 2:0
369. CoA 9:0 <=> CAR 9:0 (UniProtKB: P23786; Carnitine palmitoyltransferase 2 EC 2.3.1.21; UniprotKB: Q92523; Carnitine palmitoyltransferase 1B EC 2.3.1.21; UniProtKB: P50416; Carnitine palmitoyltransferase 1A EC 2.3.1.21; UniProtKB: Q9UKG9; Carnitine O-octanoyltransferase EC 2.3.1.137; UniProtKB: P43155; Carnitine acetyltransferase EC 2.3.1.7; PMID 10486279, 9063439, 28916721)
370. CoA 9:0 is converted to CoA 9:1(2E)
371. CoA 9:1(2E) is converted to CoA 9:0;3OH[S]
372. CoA 9:0;3OH[S] is converted to CoA 9:0;3oxo
373. CoA 9:0;3OH[S] <=> CAR 9:0;3OH[S] (UniProtKB: P23786; Carnitine palmitoyltransferase 2 EC 2.3.1.21; UniprotKB: Q92523; Carnitine palmitoyltransferase 1B EC 2.3.1.21; UniProtKB: P50416; Carnitine palmitoyltransferase 1A EC 2.3.1.21; UniProtKB: Q9UKG9; Carnitine O-octanoyltransferase EC 2.3.1.137; UniProtKB: P43155; Carnitine acetyltransferase EC 2.3.1.7; PMID 10486279, 9063439, 28916721)
374. CoA 9:0;3oxo is converted to CoA 7:0 + CoA 2:0
375. CoA 7:0 <=> CAR 7:0 (UniprotKB: Q92523; Carnitine palmitoyltransferase 1B EC 2.3.1.21; UniProtKB: P50416; Carnitine palmitoyltransferase 1A EC 2.3.1.21; UniProtKB: Q9UKG9; Carnitine O-octanoyltransferase EC 2.3.1.137; UniProtKB: P43155; Carnitine acetyltransferase EC 2.3.1.7; PMID 10486279, 9063439)
376. CoA 7:0 is converted to CoA 7:1(2E)
377. CoA 7:1(2E) is converted to CoA 7:0;3OH[S]
378. CoA 7:0;3OH[S] is converted to CoA 7:0;3oxo
379. CoA 7:0;3OH[S] <=> CAR 7:0;3OH[S] (UniprotKB: Q92523; Carnitine palmitoyltransferase 1B EC 2.3.1.21; UniProtKB: P50416; Carnitine palmitoyltransferase 1A EC 2.3.1.21; UniProtKB: Q9UKG9; Carnitine O-octanoyltransferase EC 2.3.1.137; UniProtKB: P43155; Carnitine acetyltransferase EC 2.3.1.7; PMID 10486279, 9063439)
380. CoA 7:0;3oxo is converted to CoA 5:0 + CoA 2:0
381. CoA 5:0 <=> CAR 5:0 (UniProtKB: Q9UKG9; Carnitine O-octanoyltransferase EC 2.3.1.137; UniProtKB: P43155; Carnitine acetyltransferase EC 2.3.1.7; PMID 10486279)
382. CoA 5:0 is converted to CoA 5:1(2E)
383. CoA 5:1(2E) is converted to CoA 5:0;3OH[S]
384. CoA 5:0;3OH[S] is converted to CoA 5:0;3oxo
385. CoA 5:0;3OH[S] <=> CAR 5:0;3OH[S] (UniProtKB: Q9UKG9; Carnitine O-octanoyltransferase EC 2.3.1.137; UniProtKB: P43155; Carnitine acetyltransferase EC 2.3.1.7; PMID 10486279)
386. CoA 5:0;3oxo is converted to CoA 3:0 + CoA 2:0
387. Phytanic acid is converted to CoA 16:0;3Me,7Me,11Me,15Me
388. CoA 16:0;3Me,7Me,11Me,15Me <=> CAR 16:0;3Me,7Me,11Me,15Me (UniProtKB: P23786; Carnitine palmitoyltransferase 2 EC 2.3.1.21; UniprotKB: Q92523; Carnitine palmitoyltransferase 1B EC 2.3.1.21; UniProtKB: P50416; Carnitine palmitoyltransferase 1A EC 2.3.1.21; UniProtKB: Q9UKG9; Carnitine O-octanoyltransferase EC 2.3.1.137; PMID 10486279, 9063439, 28916721)
389. CoA 16:0;3Me,7Me,11Me,15Me is converted to CoA 16:0;3Me,7Me,11Me,15Me;2OH
390. CoA 16:0;3Me,7Me,11Me,15Me;2OH is converted to Pristanal + Formyl-CoA
391. Pristanal is converted to Pristanic acid
392. Pristanic acid is converted to Pristanoyl-CoA
393. Pristanoyl-CoA <=> CAR 15:0;2Me,6Me,10Me,14Me (UniProtKB: P23786; Carnitine palmitoyltransferase 2 EC 2.3.1.21; UniprotKB: Q92523; Carnitine palmitoyltransferase 1B EC 2.3.1.21; UniProtKB: P50416; Carnitine palmitoyltransferase 1A EC 2.3.1.21; UniProtKB: Q9UKG9; Carnitine O-octanoyltransferase EC 2.3.1.137; PMID 10486279, 9063439, 28916721)
394. Pristanoyl-CoA is converted to CoA 15:1(2E);2Me,6Me,10Me,14Me
395. CoA 15:1(2E);2Me,6Me,10Me,14Me is converted to CoA 15:0;2Me,6Me,10Me,14Me;3OH[S]
396. CoA 15:0;2Me,6Me,10Me,14Me;3OH[S] is converted to CoA 15:0;2Me,6Me,10Me,14Me;3oxo
397. CoA 15:0;2Me,6Me,10Me,14Me;3OH[S] <=> CAR 15:0;2Me,6Me,10Me,14Me;3OH[S] (UniProtKB: P23786; Carnitine palmitoyltransferase 2 EC 2.3.1.21; UniprotKB: Q92523; Carnitine palmitoyltransferase 1B EC 2.3.1.21; UniProtKB: P50416; Carnitine palmitoyltransferase 1A EC 2.3.1.21; UniProtKB: Q9UKG9; Carnitine O-octanoyltransferase EC 2.3.1.137; PMID 10486279, 9063439, 28916721)
398. CoA 15:0;2Me,6Me,10Me,14Me;3oxo is converted to CoA 13:0;4Me,8Me,12Me + CoA 3:0
399. CoA 13:0;4Me,8Me,12Me <=> CAR 13:0;4Me,8Me,12Me (UniProtKB: P23786; Carnitine palmitoyltransferase 2 EC 2.3.1.21; UniprotKB: Q92523; Carnitine palmitoyltransferase 1B EC 2.3.1.21; UniProtKB: P50416; Carnitine palmitoyltransferase 1A EC 2.3.1.21; UniProtKB: Q9UKG9; Carnitine O-octanoyltransferase EC 2.3.1.137; PMID 10486279, 9063439, 28916721)
400. CoA 13:0;4Me,8Me,12Me is converted to CoA 13:1(2E);4Me,8Me,12Me
401. CoA 13:1(2E);4Me,8Me,12Me is converted to CoA 13:0;4Me,8Me,12Me;3OH[S]
402. CoA 13:0;4Me,8Me,12Me;3OH[S] is converted to CoA 13:0;4Me,8Me,12Me;3oxo
403. CoA 13:0;4Me,8Me,12Me;3OH[S] <=> CAR 13:0;4Me,8Me,12Me;3OH[S] (UniProtKB: P23786; Carnitine palmitoyltransferase 2 EC 2.3.1.21; UniprotKB: Q92523; Carnitine palmitoyltransferase 1B EC 2.3.1.21; UniProtKB: P50416; Carnitine palmitoyltransferase 1A EC 2.3.1.21; UniProtKB: Q9UKG9; Carnitine O-octanoyltransferase EC 2.3.1.137; PMID 10486279, 9063439, 28916721)
404. CoA 13:0;4Me,8Me,12Me;3oxo is converted to CoA 11:0;2Me,6Me,10Me + CoA 2:0
405. CoA 11:0;2Me,6Me,10Me <=> CAR 11:0;2Me,6Me,10Me (UniProtKB: P23786; Carnitine palmitoyltransferase 2 EC 2.3.1.21; UniprotKB: Q92523; Carnitine palmitoyltransferase 1B EC 2.3.1.21; UniProtKB: P50416; Carnitine palmitoyltransferase 1A EC 2.3.1.21; UniProtKB: Q9UKG9; Carnitine O-octanoyltransferase EC 2.3.1.137; PMID 10486279, 9063439, 28916721)
406. CoA 11:0;2Me,6Me,10Me is converted to CoA 11:1(2E),2Me,6Me,10Me
407. CoA 11:1(2E),2Me,6Me,10Me is converted to CoA 11:0;2Me,6Me,10Me;3OH[S]
408. CoA 11:0;2Me,6Me,10Me;3OH[S] is converted to CoA 11:0;2Me,6Me,10Me;3oxo
409. CoA 11:0;2Me,6Me,10Me;3OH[S] <=> CAR 11:0;2Me,6Me,10Me;3OH[S] (UniProtKB: P23786; Carnitine palmitoyltransferase 2 EC 2.3.1.21; UniprotKB: Q92523; Carnitine palmitoyltransferase 1B EC 2.3.1.21; UniProtKB: P50416; Carnitine palmitoyltransferase 1A EC 2.3.1.21; UniProtKB: Q9UKG9; Carnitine O-octanoyltransferase EC 2.3.1.137; PMID 10486279, 9063439, 28916721)
410. CoA 11:0;2Me,6Me,10Me;3oxo is converted to CoA 9:0;4Me,8Me + CoA 3:0
411. CoA 9:0;4Me,8Me <=> CAR 9:0;4Me,8Me (Rhea 44860; UniProtKB: P23786; Carnitine palmitoyltransferase 2 EC 2.3.1.21; UniprotKB: Q92523; Carnitine palmitoyltransferase 1B EC 2.3.1.21; UniProtKB: P50416; Carnitine palmitoyltransferase 1A EC 2.3.1.21; UniProtKB: Q9UKG9; Carnitine O-octanoyltransferase EC 2.3.1.137; UniProtKB: P43155; Carnitine acetyltransferase EC 2.3.1.7; PMID 10486279, 9063439, 28916721)
412. CoA 9:0;4Me,8Me is converted to CoA 9:1(2E);4Me,8Me
413. CoA 9:1(2E);4Me,8Me is converted to CoA 9:0;4Me,8Me;3OH[S]
414. CoA 9:0;4Me,8Me;3OH[S] is converted to CoA 9:0;4Me,8Me;3oxo
415. CoA 9:0;4Me,8Me;3OH[S] <=> CAR 9:0;4Me,8Me;3OH[S] (UniProtKB: P23786; Carnitine palmitoyltransferase 2 EC 2.3.1.21; UniprotKB: Q92523; Carnitine palmitoyltransferase 1B EC 2.3.1.21; UniProtKB: P50416; Carnitine palmitoyltransferase 1A EC 2.3.1.21; UniProtKB: Q9UKG9; Carnitine O-octanoyltransferase EC 2.3.1.137; UniProtKB: P43155; Carnitine acetyltransferase EC 2.3.1.7; PMID 10486279, 9063439, 28916721)
416. CoA 9:0;4Me,8Me;3oxo is converted to CoA 7:0;2Me,6Me + CoA 2:0
417. CoA 7:0;2Me,6Me <=> CAR 7:0;2Me,6Me (Rhea 45004; UniprotKB: Q92523; Carnitine palmitoyltransferase 1B EC 2.3.1.21; UniProtKB: P50416; Carnitine palmitoyltransferase 1A EC 2.3.1.21; UniProtKB: Q9UKG9; Carnitine O-octanoyltransferase EC 2.3.1.137; UniProtKB: P43155; Carnitine acetyltransferase EC 2.3.1.7; PMID 10486279, 9063439)
418. CAR 15:1(2E) <=> CoA 15:1(2E) (UniProtKB: P23786; Carnitine palmitoyltransferase 2 EC 2.3.1.21; UniprotKB: Q92523; Carnitine palmitoyltransferase 1B EC 2.3.1.21; UniProtKB: P50416; Carnitine palmitoyltransferase 1A EC 2.3.1.21; PMID 9063439, 28916721)
419. 14-Methylhexadecanoic acid is converted to CoA 16:0;14Me
420. CoA 16:0;14Me is converted to 2-Methylbutyryl-CoA (dashed line)
421. 2-Methylbutyryl-CoA <=> CAR 4:0;2Me (Rhea 44992; UniProtKB: Q9UKG9; Carnitine O-octanoyltransferase EC 2.3.1.137; UniProtKB: P43155; Carnitine acetyltransferase EC 2.3.1.7; PMID 10486279)
422. 2-Methylbutyryl-CoA is converted to 2-Methylacetoacetyl-CoA
423. 2-Methylacetoacetyl-CoA is converted to CoA 3:0 + CoA 2:0
424. CoA 3:0 <=> CAR 3:0 (Rhea 44976; UniProtKB: P43155; Carnitine acetyltransferase EC 2.3.1.7)
425. CoA 3:0 is converted to CoA 2:0;2Me;2COOH
426. CoA 3:0 is converted to CoA 3:1(2E)
427. CoA 2:0;2Me;2COOH <=> CAR 2:0;2Me;2COOH (UniProtKB: P43155; Carnitine acetyltransferase EC 2.3.1.7; UniProtKB: P43155; Carnitine acetyltransferase EC 2.3.1.7)
428. CoA 2:0;2Me;2COOH is converted to CoA 3:0;3COOH
429. CoA 3:0;3COOH <=> CAR 3:0;3COOH
430. CoA 3:0;3COOH is converted to CoA 6:0;6COOH (dashed line)
431. CoA 6:0;6COOH <=> CAR 6:0;6COOH (UniprotKB: Q92523; Carnitine palmitoyltransferase 1B EC 2.3.1.21; UniProtKB: P50416; Carnitine palmitoyltransferase 1A EC 2.3.1.21; UniProtKB: Q9UKG9; Carnitine O-octanoyltransferase EC 2.3.1.137; UniProtKB: P43155; Carnitine acetyltransferase EC 2.3.1.7; PMID 10486279, 9063439)
432. CoA 3:1(2E) <=> CAR 3:1(2E) (UniProtKB: P43155; Carnitine acetyltransferase EC 2.3.1.7)
433. CoA 3:1(2E) is converted to CoA 3:0;3OH[S]
434. CoA 3:0;3OH[S] <=> CAR 3:0;3OH[S] (UniProtKB: P43155; Carnitine acetyltransferase EC 2.3.1.7)
435. 14-Methylpentadecanoic acid is converted to CoA 15:0;14Me
436. CoA 15:0;14Me is converted to Isobutyryl-CoA (dashed line)
437. Isobutyryl-CoA <=> CAR 3:0;2Me (Rhea 44988; UniProtKB: P43155; Carnitine acetyltransferase EC 2.3.1.7)
438. Isobutyryl-CoA is converted to Methacrylyl-CoA
439. Methacrylyl-CoA is converted to 3-Hydroxyisobutyryl-CoA
440. 3-Hydroxyisobutyryl-CoA <=> CAR 3:0;2Me;3OH[S] (UniProtKB: P43155; Carnitine acetyltransferase EC 2.3.1.7)
441. 3-Hydroxyisobutyryl-CoA is converted to 3-Hydroxyisobutyric acid
442. 3-Hydroxyisobutyric acid is converted to Methylmalonic semialdehyde
443. Methylmalonic semialdehyde is converted to CoA 3:0
444. 15-Methylhexadecanoic acid is converted to CoA 16:0;15Me
445. CoA 16:0;15Me is converted to Isovaleryl-CoA (dashed line)
446. Isovaleryl-CoA <=> CAR 4:0;3Me (UniProtKB: Q9UKG9; Carnitine O-octanoyltransferase EC 2.3.1.137; UniProtKB: P43155; Carnitine acetyltransferase EC 2.3.1.7; PMID 10486279)
447. Isovaleryl-CoA is converted to 3-Methylcrotonyl-CoA
448. 3-Methylcrotonyl-CoA is converted to 3-Hydroxyisovaleryl-CoA
449. 3-Methylcrotonyl-CoA <=> CAR 4:1(2E);3Me (UniProtKB: Q9UKG9; Carnitine O-octanoyltransferase EC 2.3.1.137; UniProtKB: P43155; Carnitine acetyltransferase EC 2.3.1.7; PMID 10486279)
450. 3-Methylcrotonyl-CoA is converted to 3-Methylglutaconyl-CoA
451. 3-Hydroxyisovaleryl-CoA <=> CAR 4:0;3Me;3OH[S] (UniProtKB: Q9UKG9; Carnitine O-octanoyltransferase EC 2.3.1.137; UniProtKB: P43155; Carnitine acetyltransferase EC 2.3.1.7; PMID 10486279)
452. 3-Methylglutaconyl-CoA is converted to 3-Methylglutaryl-CoA
453. 3-Methylglutaconyl-CoA <=> CAR 4:1(2E);3Me;4COOH (UniProtKB: Q9UKG9; Carnitine O-octanoyltransferase EC 2.3.1.137; UniProtKB: P43155; Carnitine acetyltransferase EC 2.3.1.7; PMID 10486279)
454. 3-Methylglutaconyl-CoA is converted to 3-Hydroxy-3-methylglutaryl-CoA
455. 3-Methylglutaryl-CoA <=> CAR 4:0;3Me[R];4COOH (UniProtKB: Q9UKG9; Carnitine O-octanoyltransferase EC 2.3.1.137; UniProtKB: P43155; Carnitine acetyltransferase EC 2.3.1.7; PMID 10486279)
456. 3-Hydroxy-3-methylglutaryl-CoA <=> CAR 4:0;3OH[S];3Me;4COOH (UniProtKB: Q9UKG9; Carnitine O-octanoyltransferase EC 2.3.1.137; UniProtKB: P43155; Carnitine acetyltransferase EC 2.3.1.7; PMID 10486279)
457. 3-Hydroxy-3-methylglutaryl-CoA is converted to Acetoacetic acid + CoA 2:0
458. Acetoacetic acid is converted to Acetoacetyl-CoA
459. Acetoacetyl-CoA -- CoA 2:0
460. Acetoacetyl-CoA <=> CAR 4:0;3oxo (Rhea 44996; UniProtKB: Q9UKG9; Carnitine O-octanoyltransferase EC 2.3.1.137; UniProtKB: P43155; Carnitine acetyltransferase EC 2.3.1.7; PMID 10486279)
461. CoA 2:0 is converted to CoA 2:0;2COOH (also taking part, side not shown in the drawing: CO₂)
462. Glutaryl-CoA is converted to Crotonyl-CoA
463. Glutaryl-CoA <=> CAR 4:0;4COOH (UniProtKB: Q9UKG9; Carnitine O-octanoyltransferase EC 2.3.1.137; UniProtKB: P43155; Carnitine acetyltransferase EC 2.3.1.7; PMID 10486279)
464. Crotonyl-CoA is converted to 3-Hydroxybutyryl-CoA
465. Crotonyl-CoA <=> CAR 4:1(2E)
466. 3-Hydroxybutyryl-CoA is converted to Acetoacetyl-CoA
467. 3-Hydroxybutyryl-CoA <=> CAR 4:0;3OH[S] (Rhea 45000)
468. CAR 16:0;3Me,7Me,11Me,15Me;2OH <=> CoA 16:0;3Me,7Me,11Me,15Me;2OH (UniProtKB: P23786; Carnitine palmitoyltransferase 2 EC 2.3.1.21; UniprotKB: Q92523; Carnitine palmitoyltransferase 1B EC 2.3.1.21; UniProtKB: P50416; Carnitine palmitoyltransferase 1A EC 2.3.1.21; UniProtKB: Q9UKG9; Carnitine O-octanoyltransferase EC 2.3.1.137; PMID 10486279, 9063439, 28916721)
469. Cholesterol is converted to Dihydroxycholestanoic Acid (dashed line)
470. Cholesterol is converted to Trihydroxycholestanoic Acid (dashed line)
471. Dihydroxycholestanoic Acid is converted to (25S)-DHC-CoA (dashed line)
472. (25S)-DHC-CoA is converted to 24-ene-DHC-CoA
473. 24-ene-DHC-CoA is converted to (24R)-OH-(25R)-DHC-CoA
474. (24R)-OH-(25R)-DHC-CoA is converted to 24-keto-(25R)-DHC-CoA
475. 24-keto-(25R)-DHC-CoA is converted to Chenodeoxycholoyl-CoA + CoA 3:0
476. Chenodeoxycholoyl-CoA is converted to Taurochenodeoxycholic acid (dashed line)
477. Taurochenodeoxycholic acid leads to [Bile acid synthesis WP5176] (dashed line)
478. Trihydroxycholestanoic Acid is converted to (25S)-THC-CoA (dashed line)
479. (25S)-THC-CoA is converted to 24-ene-THC-CoA
480. 24-ene-THC-CoA is converted to (24R)-OH-(25R)-THC-CoA
481. (24R)-OH-(25R)-THC-CoA is converted to 24-keto-(25R)-THC-CoA
482. 24-keto-(25R)-THC-CoA is converted to Cholyl-CoA + CoA 3:0
483. Cholyl-CoA is converted to Cholic acid (dashed line)
484. Cholic acid leads to [Bile acid synthesis WP5176] (dashed line)
485. Valine is converted to 2-Oxo-isovaleric acid
486. 2-Oxo-isovaleric acid is converted to Isobutyryl-CoA
487. Isoleucine is converted to 3-Methyl-2-oxovaleric acid
488. 3-Methyl-2-oxovaleric acid is converted to 2-Methyl-3-hydroxybutyryl-CoA
489. 2-Methyl-3-hydroxybutyryl-CoA <=> CAR 4:0;2Me;3OH[S] (UniProtKB: Q9UKG9; Carnitine O-octanoyltransferase EC 2.3.1.137; UniProtKB: P43155; Carnitine acetyltransferase EC 2.3.1.7; PMID 10486279)
490. 2-Methyl-3-hydroxybutyryl-CoA is converted to Tiglyl-CoA
491. Tiglyl-CoA <=> CAR 4:1(2E);2Me (UniProtKB: Q9UKG9; Carnitine O-octanoyltransferase EC 2.3.1.137; UniProtKB: P43155; Carnitine acetyltransferase EC 2.3.1.7; PMID 10486279)
492. Tiglyl-CoA is converted to 2-Methylbutyryl-CoA
493. Leucine is converted to 2-Oxo-isocaproic acid
494. 2-Oxo-isocaproic acid is converted to Isovaleryl-CoA
495. CAR 13:1(2E) <=> CoA 13:1(2E) (UniProtKB: P23786; Carnitine palmitoyltransferase 2 EC 2.3.1.21; UniprotKB: Q92523; Carnitine palmitoyltransferase 1B EC 2.3.1.21; UniProtKB: P50416; Carnitine palmitoyltransferase 1A EC 2.3.1.21; UniProtKB: Q9UKG9; Carnitine O-octanoyltransferase EC 2.3.1.137; PMID 10486279, 9063439, 28916721)
496. CAR 15:1(2E);2Me,6Me,10Me,14Me <=> CoA 15:1(2E);2Me,6Me,10Me,14Me (UniProtKB: P23786; Carnitine palmitoyltransferase 2 EC 2.3.1.21; UniprotKB: Q92523; Carnitine palmitoyltransferase 1B EC 2.3.1.21; UniProtKB: P50416; Carnitine palmitoyltransferase 1A EC 2.3.1.21; UniProtKB: Q9UKG9; Carnitine O-octanoyltransferase EC 2.3.1.137; PMID 10486279, 9063439, 28916721)
497. CAR 3:0 <=> CoA 3:0 (UniProtKB: P43155; Carnitine acetyltransferase EC 2.3.1.7)
498. CAR 11:1(2E) <=> CoA 11:1(2E) (UniProtKB: P23786; Carnitine palmitoyltransferase 2 EC 2.3.1.21; UniprotKB: Q92523; Carnitine palmitoyltransferase 1B EC 2.3.1.21; UniProtKB: P50416; Carnitine palmitoyltransferase 1A EC 2.3.1.21; UniProtKB: Q9UKG9; Carnitine O-octanoyltransferase EC 2.3.1.137; PMID 10486279, 9063439, 28916721)